Relations of Homo sapiens MLN in Comparative Toxicogenomics Database, through Pathway Commons
This database curates links between chemicals and genes. Its gene-to-gene pairs are inferred by rule, often only because both genes are linked to the same chemical, so the cited papers may not show a direct effect.

MLN is affected by 4,4'-sulfonyldiphenol [PMID 31601247]; CGP 52608 [PMID 28238834]; aflatoxin B1 [PMID 27153756]; benzo[a]pyrene [PMID 22316170, 27901495]; triclosan [PMID 30510588]; valproic acid [PMID 29154799].
MLN is in a complex with RORA.